Organism: Chelativorans sp. (strain BNC1)

Sub-pathway: 1-deoxy-D-xylulose 5-phosphate from D-glyceraldehyde 3-phosphate and pyruvate
Step 1 of 1: 1-deoxy-D-xylulose-5-phosphate synthase, gene dxs (Meso_0735), UniProt Q11KE0, EC 2.2.1.7
  D-glyceraldehyde 3-phosphate + pyruvate + H(+) = 1-deoxy-D-xylulose 5-phosphate + CO2 [RHEA:12605]
  Cofactors: Mg(2+), thiamine diphosphate
  Evidence for the pathway: by sequence model

Pathway: 1-deoxy-D-xylulose 5-phosphate biosynthesis (metabolic intermediate biosynthesis) in Chelativorans sp. (strain BNC1).
